Reaction: holo-[ACP] + CO2 + (8S)-8-amino-7-oxononanoate = 6-carboxyhexanoyl-[ACP] + L-alanine
Not balanced or not checked.
Compounds:
- holo-[ACP] (MNXM1091285; rheaG:9685)
- CO2 (MNXM13; chebi:16526), CO2, charge 0, SMILES O=C=O
- (8S)-8-amino-7-oxononanoate (MNXM726864; chebi:149468), C9H17NO3, charge 0, SMILES C[C@H]([NH3+])C(=O)CCCCCC(=O)[O-]
- 6-carboxyhexanoyl-[ACP] (MNXM1091351; rheaG:9955)
- L-alanine (MNXM1105732; chebi:57972), C3H7NO2, charge 0, SMILES C[C@H]([NH3+])C(=O)[O-]

The same reaction in each source database:
- Rhea: 6-carboxyhexanoyl-[ACP] + L-alanine + H(+) = (8S)-8-amino-7-oxononanoate + holo-[ACP] + CO2

Names: 8-amino-7-oxononanoate synthase
EC numbers: 2.3.1.47 (8-amino-7-oxononanoate synthase)
Source identifiers: Rhea 42288
MetaNetX MNXR168152
